Possible Homo sapiens genes, matched automatically to the figure's text: MICE, TH, PITX3

Caption: Schematic summary of the effects mediated by RA-NPs against MPTP-induced injury in the dopaminergic (DA) nigrostriatal pathway of adult and old mice. The i.p. injection of MPTP induced a decrease in TH DA neurons in SN and TH fibers in the striatum of adult mice (A-red color). This effect was accompanied by a decrease in mRNA expression of transcription factors involved in DA neuronal survival, Nurr1 and Pitx3, in SN and striatum of both age groups (A,B-red color). In the adult mice, the RA released from NPs protects the DA TH neurons in SN as well its neuronal TH fibers/axonal innervations in the striatum against MPTP-induced injury (A-green color). There was also an increase in Nurr1 and Pitx3 mRNA expression levels only in SN of adult mice (A-green color). Under the same conditions there was an increase in Pitx3 and Nurr1 mRNA expression in SN and striatum of old mice, respectively (B-green color).
Paper: Retinoic acid-loaded polymeric nanoparticles induce neuroprotection in a mouse model for Parkinson's disease. Marta Esteves, et al. Front Aging Neurosci. 2015;7:20. PMC4351630, Figure 6
Pathway figure: Schematic summary of the effects mediated by RA-NPs against MPTP-induced injury in the dopaminergic (DA) nigrostriatal pathway of adult and old mice
